Pathway figure: Biologically informed machine learning framework with a bio-centric interpretability scheme based on the mode of action of therapeutic agents in preventing ethanol-induced impairment in NCCs
Paper: Biologically Informed Machine Learning Prioritizes Dietary Supplements That Protect Neural Crest Cells from Ethanol-Induced Epigenetic Dysregulation and Developmental Impairment. Xiaoqing Wang, et al. Int J Mol Sci. 2026 Jan;27(1). PMC12785273, F1
Possible Homo sapiens genes, matched automatically to the figure's text: DNMT3A, XIAP, ATG9A, CDH1

Caption: Overview of the biologically informed machine learning framework with a bio-centric interpretability scheme based on the mode of action of therapeutic agents in preventing ethanol-induced impairment in NCCs. (A) Ethanol disrupts key epigenetic regulators, including miR-34a, DNMT3a, HDAC, miR-125b, and miR-135a, leading to impairment of NCC differentiation, migration, and survival through pathways involving Atg9a, Snail1, EMT, Bcl-2, PUMA, Siah1, p38 MARK, and P53, leading to developmental defects associated with prenatal alcohol exposure and FASD. In contrast, dietary supplements may exert protective effects by modulating these epigenetic regulators, restoring the disrupted pathways, and mitigating ethanol-induced impairments in NCC differentiation, migration, and survival. This figure was constructed primarily based on previous findings [17,18,21,22,23,26,43,44,45,46] and reviews [1] from our laboratory, and served as the conceptual foundation for the subsequent computational modeling. Vertical red arrows indicate the direction of ethanol-induced changes in epigenetic regulators, with upward arrows representing upregulation and downward arrows representing repression. Similarly, vertical green arrows depict the regulatory effects of therapeutic agents, indicating upregulation or repression of epigenetic regulators in NCCs. Additionally, the dashed arrows depict that ethanol-induced impairments in NCC differentiation, migration, and survival may contribute to FASD. T-shaped arrows represent inhibition. (B) The biologically informed machine learning framework integrates literature, databases, and expert-curated data to retrieve key epigenetic regulators and the chemical structure information of dietary supplements or nutrients, and is refined using experimentally validated targets characterized in our laboratory (as shown in (A)), enabling targeted prediction of compound-induced regulatory effects. After digital encoding, a machine learning model is trained to predict whether dietary compounds can upregulate or downregulate specific epigenetic regulators. This allows for in silico screening of potential protective agents against ethanol-induced epigenetic disruptions and NCC impairment
